Reaction catalysed:
- L-lyxonate = 2-dehydro-3-deoxy-L-arabinonate + H2O
Rhea reactions: L-lyxonate = 2-dehydro-3-deoxy-L-arabinonate + H2O (RHEA:62436)
Cofactors recorded on its proteins: Mg(2+) (5)
Pathways recorded on its proteins:
- Cofactor degradation; L-ascorbate degradation (1)

Swiss-Prot proteins (5 in 5 organisms):
- Cupriavidus necator (strain ATCC 17699 / DSM 428 / KCTC 22496 / NCIMB 10442 / H16 / Stanier 337) (Ralstonia eutropha): lyxD (Q0K4Q6)
- Dinoroseobacter shibae (strain DSM 16493 / NCIMB 14021 / DFL 12): Dshi_2447 (A8LS88)
- Pseudomonas aeruginosa (strain ATCC 15692 / DSM 22644 / CIP 104116 / JCM 14847 / LMG 12228 / 1C / PRS 101 / PAO1): lyxD (Q9I1Q2)
- Roseibium aggregatum (strain ATCC 25650 / DSM 13394 / JCM 20685 / NBRC 16684 / NCIMB 2208 / IAM 12614 / B1) (Stappia aggregata): SIAM614_17839 (A0NP48)
- Verminephrobacter eiseniae (strain EF01-2): Veis_2709 (A1WLE4)

This is EC 4.2.1.176, L-lyxonate dehydratase.
Class: Lyases (EC 4.-.-.-) > Carbon-oxygen lyases (EC 4.2.-.-) > Hydro-lyases (EC 4.2.1.-)
Comments:
- The enzyme, characterized from several bacterial species, is involved in an L-lyxonate degradation pathway.
